MNXR171962: reaction in the MetaNetX namespace

Reaction: 1-octadecanoyl-2-(15-hydroperoxy-5Z,8Z,11Z,13E-eicosatetraenoyl)-sn-glycero-3-phosphocholine = O2 + 1-octadecanoyl-2-(5Z,8Z,11Z,14Z-eicosatetraenoyl)-sn-glycero-3-phosphocholine
Mass and charge balanced.

The same reaction in each source database:
- Rhea 63264: 1-octadecanoyl-2-(5Z,8Z,11Z,14Z-eicosatetraenoyl)-sn-glycero-3-phosphocholine + O2 = 1-octadecanoyl-2-(15-hydroperoxy-5Z,8Z,11Z,13E-eicosatetraenoyl)-sn-glycero-3-phosphocholine
